Category: Co-activation;TF Binding: TF co-factor binding;TF Gene;TF PPI
Organism: Homo sapiens
Source: Lambert2018, tfcat annot

Members (12):
ATF7IP, CAMTA2, DDX5, HDAC3, KAT6A, KDM5A, MED24, MLLT1, POU2AF1, RNF14, SMARCE1, SNW1